A human disease entry

Drugs:
Pentosan polysulfate sodium
Dimethyl sulfoxide

The disease described above: Interstitial cystitis
KEGG disease H01551
Also called: Bladder pain syndrome
Category: Urinary system disease

Interstitial cystitis (IC), also referred to as bladder pain syndrome (BPS), is a chronic non-infectious inflammatory condition characterized by recurring discomfort, pain or pressure in the bladder and the surrounding pelvic region. IC/BPS most often affect females compared with males. The affected individuals experience urinary frequency and urgency. The duration of irritative symptoms associated with unpleasant sensation are longer than six weeks duration. At present, there are two major subtypes of IC/BPS: those with or without Hunner lesion, which are also known as ulcerative or non-ulcerative IC/BPS, respectively.

Classification:
Human diseases in ICD-11 classification > 16 Diseases of the genitourinary system > Diseases of the urinary system > Certain specified diseases of urinary system > GC00  Cystitis

Cross-references:
ICD-11: GC00.3
MeSH: D018856

References:
Ogawa T et al. Current and emerging drugs for interstitial cystitis/bladder pain syndrome (IC/BPS). Expert Opin Emerg Drugs 20:555-70 (2015) doi:10.1517/14728214.2015.1105216
Barbalias GA et al. Interstitial cystitis: bladder training with intravesical oxybutynin. J Urol 163:1818-22 (2000) doi:10.1016/S0022-5347(05)67551-9
Taneja R and Jawade KK. A rational combination of intravesical and systemic agents for the treatment of interstitial cystitis. Scand J Urol Nephrol 41:511-5 (2007) doi:10.1080/00365590701435918
